dhurrin degradation

Organisms with evidence: Sorghum bicolor
Source: MetaCyc

Identifier: PWY-5976
Pathway class: Cyanogenic Glucoside Degradation
Linked pathways: hydrogen cyanide -> cyanide detoxification I
Expected taxonomic range: Viridiplantae
Expected taxonomic range: Viridiplantae

Reactions in order:
1. dhurrin + H2O => (S)-4-hydroxymandelonitrile + D-glucopyranose (EC 3.2.1.-; RXN-9588)
   enzyme: dhurrinase β-glucosidase [Sorghum bicolor], encoded by Dhr1 (Q41290)
   enzyme: dhurrinase2 β-glucosidase [Sorghum bicolor], encoded by Dhurrinase 2 (Q93XR2)
2. (S)-4-hydroxymandelonitrile => 4-hydroxybenzaldehyde + hydrogen cyanide (EC 4.1.2.11; HYDROXYMANDELONITRILE-LYASE-RXN)
   enzyme: hydroxynitrile lyase [Sorghum bicolor], encoded by HNL (P52708)

Genes (3): Dhr1, Dhurrinase 2, HNL
